# ULBP1
Organism: Homo sapiens
Identifier: Q9BZM6
Protein name: UL16-binding protein 1

Regulation collected from pathway and interaction resources:
1. Signalling regulators without a cited paper, each activates ULBP1: IL15 [Wang]
2. SP3 (Transcription factor Sp3) induces transcription of ULBP1 [ExTRI, NTNU.Curated; PMID 16901903, 19430493]
3. AR (Androgen receptor) regulates transcription of ULBP1 [HTRIdb; PMID 20610535]
4. HDAC3 (Histone deacetylase 3) induces transcription of ULBP1 [TRRUST; PMID 19430493]
5. SP1 (Transcription factor Sp1) induces transcription of ULBP1 [ExTRI, NTNU.Curated; PMID 16901903]
6. TFAP2A (Transcription factor AP-2-alpha) represses transcription of ULBP1 [ExTRI, GEREDB, NTNU.Curated; PMID 16901903]

Intercellular roles and location: adhesion, cell adhesion, cell surface, cell surface ligand, extracellular, intracellular, ligand, peripheral, plasma membrane, receptor, secreted, transmembrane, transmembrane predicted